Genes coding for protein traffic related proteins

Organism: Plasmodium falciparum 3D7
Source: Malaria Parasite Metabolic Pathways (MPMP)

Proteins in the map:
- PF3D7_1245800: epsin-like protein, putative
- PF3D7_1219100: clathrin heavy chain, putative
- PF3D7_1145400: dynamin-like protein
- PF3D7_1037500: dynamin-like protein
- PF3D7_0304200: EH domain-containing protein
- PF3D7_1218500: dynamin-like protein, putative
- PF3D7_1244600: ADP-ribosylation factor GTPase-activating protein 1, arfgap1
- PF3D7_0416800: small GTP-binding protein sar1
- PF3D7_0920500: ADP-ribosylation factor, putative
- PF3D7_1359800: ADP-ribosylation factor, putative
- PF3D7_1442000: ADP-ribosylation factor, putative
- PF3D7_1020900: ADP-ribosylation factor 1
- PF3D7_1034700: ADP-ribosylation factor, putative
- PF3D7_1316200: ADP-ribosylation factor, putative
- PF3D7_0508500
- PF3D7_1442900
- PF3D7_0730200: AP-4 complex subunit beta, putative
- PF3D7_0904100: AP-4 complex subunit epsilon, putative
- PF3D7_1250500: AP-3 complex subunit sigma, putative
- PF3D7_0613500: AP-3 complex subunit beta, putative
- PF3D7_1218300: AP-2 complex subunit mu
- PF3D7_1440700
- PF3D7_0617100: AP-2 complex subunit alpha, putative
- PF3D7_1119500: AP-4 complex subunit mu, putative
- PF3D7_0217300: AP2S
- PF3D7_1118100: AP-1 complex subunit sigma, putative
- PF3D7_1311400: AP-1 complex subunit mu-1
- PF3D7_0528100
- PF3D7_1455500: AP-1 complex subunit gamma, putative
- PF3D7_1243000: syntaxin-16, putative
- PF3D7_1324700: SNARE protein, putative
- PF3D7_0320100: protein transport protein SEC22
- PF3D7_1236000
- PF3D7_0216700
- PF3D7_0910600: SNARE protein
- PF3D7_1448600: SNARE protein, putative
- PF3D7_0314100: vesicle transport v-SNARE protein, putative
- PF3D7_0818900: PfHsp70-1
- PF3D7_1134000: PfHsp70-3
- PF3D7_0917900: PfHsp70-2
- PF3D7_0512600: ras-related protein Rab-1B
- PF3D7_0513800: ras-related protein Rab-1A
- PF3D7_1231100: ras-related protein Rab-2
- PF3D7_0211200
- PF3D7_0106800
- PF3D7_1144900: ras-related protein Rab-6
- PF3D7_0903200
- PF3D7_1320600: ras-related protein Rab-11A
- PF3D7_1340700: ras-related protein Rab-11B
- PF3D7_0807300: ras-related protein Rab-18
- PF3D7_0822600: protein transport protein SEC23
- PF3D7_1361100: protein transport protein Sec24A
- PF3D7_0405100: protein transport protein Sec24B, putative
- PF3D7_1230700: protein transport protein SEC13
- PF3D7_0214100: protein transport protein SEC31
- PF3D7_0618700: trafficking protein particle complex subunit 6A, putative
- PF3D7_0418500: trafficking protein particle complex subunit 3, putative
- PF3D7_1116400: guanine nucleotide-exchange factor SEC12
- PF3D7_0606700: coatomer alpha subunit, putative
- PF3D7_0905900: coatomer subunit beta, putative
- PF3D7_1429800: coatamer beta subunit, putative
- PF3D7_1145100: coatomer subunit gamma, putative
- PF3D7_1134800: coatomer subunit delta
- PF3D7_0808400: coatomer subunit epsilon, putative
- PF3D7_1314500: transmembrane emp24 domain-containing protein, putative
- PF3D7_0526900: transmembrane emp24 domain-containing protein, putative
- PF3D7_0415400
- PF3D7_1303200: SNARE protein, putative
- PF3D7_0210700: syntaxin, Qa-SNARE family
- PF3D7_0613700: syntaxin binding protein, putative
- PF3D7_1332000: syntaxin, Qa-SNARE family
- PF3D7_1432000: syntaxin, Qa-SNARE family
- PF3D7_1104100: syntaxin, Qa-SNARE family
- PF3D7_0509000
- PF3D7_1320500: SNARE protein, putative
- PF3D7_1019900: autophagy-related protein 8
- PF3D7_1321800: protein transport protein SFT2, putative
- PF3D7_1036700: phosducin-like protein 2, putative
- PF3D7_1207300: limp protein, putative

Category: Physiology > Protein Export
